Organism: Saccharomyces cerevisiae S288C
Source: CYC2008 curated catalogue

Subunits:
- ILV2
- ILV6

Method: Reconstituted Complex
References: PMID 10213630

Complex: acetolactate synthase complex